Pathway: gluconeogenesis
Organism: Bifidobacterium longum (strain DJO10A)

Class: Carbohydrate biosynthesis

Member: Triosephosphate isomerase, gene tpiA (BLD_0433), UniProt B3DRW0, EC 5.3.1.1
  D-glyceraldehyde 3-phosphate = dihydroxyacetone phosphate [RHEA:18585]
  Location: Cytoplasm
  Evidence for the pathway: by sequence model
